S1a-S2a:*-C1a:C8y-C8y
KEGG reaction class RC00980 (atom-type changes at the reaction centre, the different atoms and the matched atoms)

Substrate-product pairs:
- 6-Thioinosine-5'-monophosphate / 6-Methylthiopurine 5'-monophosphate ribonucleotide
- 2-Methylthio-N6-dimethylallyladenine in tRNA / 2-Thio-N6-dimethylallyladenine in tRNA
- 2-Methylthio-N6-L-threonylcarbamoyladenine in tRNA / 2-Thio-N6-L-threonylcarbamoyladenine in tRNA
- Thiopurine / 6-Methylmercaptopurine

Reactions:
- 6-Thioinosine-5'-monophosphate + S-Adenosyl-L-methionine <=> 6-Methylthiopurine 5'-monophosphate ribonucleotide + S-Adenosyl-L-homocysteine (R08239)
- 2-Thio-N6-dimethylallyladenine in tRNA + S-Adenosyl-L-methionine <=> 2-Methylthio-N6-dimethylallyladenine in tRNA + S-Adenosyl-L-homocysteine (R10647)
- 2-Thio-N6-L-threonylcarbamoyladenine in tRNA + S-Adenosyl-L-methionine <=> 2-Methylthio-N6-L-threonylcarbamoyladenine in tRNA + S-Adenosyl-L-homocysteine (R10651)
- S-Adenosyl-L-methionine + Thiopurine <=> S-Adenosyl-L-homocysteine + 6-Methylmercaptopurine (R03701)

Pathways:
- Drug metabolism - other enzymes (rn00983)

Orthologs:
- thiopurine S-methyltransferase [EC:2.1.1.67] (K00569)
- tRNA-2-methylthio-N6-dimethylallyladenosine synthase [EC:2.8.4.3] (K06168)
